Reaction: UDP-N-acetyl-alpha-D-glucosamine (MNXM1104529) + a (3R)-3-hydroxyacyl-[acyl-carrier protein] (MNXM738487) = UDP-3-O-[(3R)-3-hydroxyacyl]-N-acetyl-alpha-D-glucosamine (MNXM1563157) + a soluble [acyl-carrier protein] (MNXM740695)
Not balanced or not checked.

The same reaction in each source database:
- MetaCyc: UDP-N-acetyl-alpha-D-glucosamine + a (3R)-3-hydroxyacyl-[acyl-carrier protein] => UDP-3-O-[(3R)-3-hydroxyacyl]-N-acetyl-alpha-D-glucosamine + a soluble [acyl-carrier protein]

Names: acyl-[acyl-carrier-protein]--UDP-N-acetylglucosamine O-acyltransferase
EC numbers: 2.3.1.129 (acyl-[acyl-carrier-protein]--UDP-N-acetylglucosamine O-acyltransferase)
Source identifiers: MetaCyc RXN-22480
MetaNetX MNXR199334
